CSNK1D (Homo sapiens): relations recorded in PhosphoSitePlus

CSNK1D changes the state of APC [PMID 9312064, 9482734, 10023673, 10488109, 12000790, 12628243 and 2 more]; PER2 [PMID 10790862, 11165242, 11232563, 14750904, 15800623, 15917222 and 5 more]; PRKD2 [PMID 17962809].
CSNK1D controls phosphorylation of APC [PMID 12628243, 17910481]; BACE1 [PMID 11278841, 11860271, 15615712, 23312004, 24305806, 28946017 and 1 more]; CDH1 [PMID 17353278, 22770219, 35115926]; CTNNB1 [PMID 9065402, 9312064, 9482734, 10023673, 10488109, 11955436 and 48 more]; DCK [PMID 16361699, 17065079, 17350163, 17525332, 18258203, 18669648 and 31 more]; DVL2 [PMID 17244647, 19276368, 22609948, 29426949, 31579410, 32888647]; EPAS1 [PMID 27686097, 34285132]; FUS [PMID 18452278, 19690332, 20393185, 21406692, 21983960, 22424773 and 10 more]; HIF1A [PMID 20699359]; KIR3DL1 [PMID 17911614]; LRP6 [PMID 14731402, 16341017, 16890161, 18772438, 20303298, 21237163 and 27 more]; LZTS2 [PMID 33420362]; MAPT [PMID 8318230, 8506352, 8858002, 8930358, 9062903, 9614189 and 169 more]; MDM2 [PMID 11504915, 11715018, 11850850, 11960368, 11983168, 12167711 and 59 more]; MTSS1 [PMID 24318128]; NCOA3 [PMID 19339517]; NEDD9 [PMID 29191835]; PER2 [PMID 11232563, 17218255, 21324900, 24857656, 30425162]; PPP5C [PMID 29141220]; PRKD2 [PMID 17962809]; PSEN2 [PMID 9558331, 9990034]; SMARCA4 [PMID 30177679]; SNCA [PMID 32461689, 37252975]; TARDBP [PMID 18546284, 18656473, 19111550, 19125255, 19164285, 19235466 and 62 more]; TOP2B [PMID 32015321].
CSNK1D controls phosphorylation of TP53 [PMID 8327466, 10202145, 10570149, 10606744, 10656795, 10673500 and 130 more]; UHRF1 [PMID 18452278, 23297342, 24782546, 25850435, 27251275, 27362937]; WEE1 [PMID 24817118]; YAP1 [PMID 20048001, 22424773, 22617229, 24719451, 24782546, 27251275 and 1 more]; ZNF322 [PMID 28581525].
CSNK1D has its phosphorylation controlled by PRKCA [PMID 31096047].